hsa-miR-6835-3p
Mus musculus, miRTarBase

Content: experimentally tested microRNA to target interactions; genes are those of the organism named

Weak evidence from HITS-CLIP聽, PMID 24038734 (1):
Rgs4
